Reaction: Palmitoleic acid + CYP102A5 <-> Enzyme-ligand complex (SABIO-RK)

Bacillus cereus: unspecific monooxygenase (EC 1.14.14.1), CYP102A5 (Q81BF4). Source: Cloning, expression and characterization of a fast self-sufficient P450: CYP102A5 from Bacillus cereus (PMID 17945181).
  CYP102A5 + Palmitoleic acid => Enzyme-ligand complex